Pathway: protoporphyrin-IX biosynthesis
Organism: Rhodobacter capsulatus (strain ATCC BAA-309 / NBRC 16581 / SB1003)

Class: Porphyrin-containing compound metabolism

Sub-pathway: 5-aminolevulinate from glycine
Step 1 of 1: 5-aminolevulinate synthase, gene hemA (RCAP_rcc01447), UniProt P18079, EC 2.3.1.37
  succinyl-CoA + glycine + H(+) = 5-aminolevulinate + CO2 + CoA [RHEA:12921]
  Cofactors: pyridoxal 5'-phosphate
